Organism: Homo sapiens
Source: PhosphoSitePlus regulatory sites

Modified sites with a known effect (1):
- K233 sumoylation: NILYAADkH______ | function: protein stabilization; molecular association, regulation; intracellular localization | process: carcinogenesis, induced | protein binding: YAP1 (induced); WWTR1 (induced) | note: Enhances stem cell-like properties of breast cancer cells | PMID 30472188

Protein: OTUB2 (OTU deubiquitinase, ubiquitin aldehyde binding 2)
Protein type: DEUBIQUITINASE; EC 3.4.19.12; Hydrolase; Ubiquitin-specific protease
UniProt: Q96DC9
